Pathway figure: Proposed functions of the four plastidic PT proteins
Paper: The Plastidic Pentose Phosphate Translocator Represents a Link between the Cytosolic and the Plastidic Pentose Phosphate Pathways in Plants. Michael Eicks, et al. Plant Physiol. 2002 Feb;128(2):512-522. PMC148914, F5

Caption: Proposed functions of the four plastidic PT proteins. The TPT mediates the export of carbon from the Calvin cycle in the form of triose phosphates that can be converted to PEP by glycolytic sequences in the cytosol. PEP is imported into the plastids via the PPT to provide the substrate for the shikimic acid pathway. The GPT imports Glc-6-P into the plastids for the syntheses of starch and fatty acids (not shown) and as a substrate for the OPPP yielding triose phosphates. Triose phosphates can serve as a counter-substrate of either the GPT or the XPT. The XPT provides the plastids with Xul-5-P, which is produced in the cytosol from Glc-6-P by the oxidative branch of the OPPP and via RPEase/RPI. Xul-5-P can be used to replenish both the Calvin cycle and the OPPP.
